ULK1 (unc-51 like autophagy activating kinase 1)
Homo sapiens, PhosphoSitePlus regulatory sites

Protein type: Autophagy; EC 2.7.11.1; KINASE; Kinase, protein; Protein kinase, Other; Protein kinase, Ser/Thr (non-receptor)
UniProt: O75385

Modified sites with a known effect (16):
- K68 acetylation: GKEIKILkELKHENI | process: autophagy, inhibited | note: may reduce pyroptosis | PMID 33431796
- K162 acetylation: NPNSIRVkIADFGFA | domain Pkinase | function: enzymatic activity, induced | process: apoptosis, induced | note: serum deprivation induced autophagy | PMID 22539723
- S317 phosphorylation: SHLASPPsLGEMQQL | process: autophagy, induced; cell growth, inhibited; transcription, altered | PMID 34604061; 34759263; 34820368
- S409 O-GlcNAc: PSPSPPCsSSPSPSG | function: protein stabilization; molecular association, regulation; phosphorylation | process: autophagy, induced | protein binding: STX17 (induced); HSC70 (disrupted) | note: inhibits phosphorylation at S423 | PMID 35931119
- S410 O-GlcNAc: SPSPPCSsSPSPSGR | function: protein stabilization; molecular association, regulation; phosphorylation | process: autophagy, induced | protein binding: STX17 (induced); HSC70 (disrupted) | note: inhibits phosphorylation at S423 | PMID 35931119
- S423 phosphorylation: GRAGPFSsSRCGASV | function: protein degradation | process: autophagy, inhibited | PMID 35931119
- S469 phosphorylation: IRRSGSTsPLGFARA | function: protein degradation; molecular association, regulation; ubiquitination; enzymatic activity, inhibited | process: cell growth, induced; apoptosis, inhibited; autophagy, inhibited | protein binding: ATG13 (disrupted); ATG101 (disrupted); RB1CC1 (disrupted) | note: regulates resistance of gliomas to TMZ | PMID 31378785
- S495 phosphorylation: GVLARKMsLGGGRPY | function: protein degradation; molecular association, regulation; ubiquitination; enzymatic activity, inhibited | process: carcinogenesis, induced; cell growth, induced; apoptosis, inhibited; autophagy, inhibited | protein binding: ATG13 (disrupted); TRIM27 (induced); ATG101 (disrupted); RB1CC1 (disrupted) | PMID 31378785; 35670107
- R532 methylation: GAEMRGGrSPRPGSS | function: enzymatic activity, inhibited | process: autophagy, inhibited | note: PRMT5 regulates autophagy through methylating ULK1 | PMID 37400460
- S533 phosphorylation: AEMRGGRsPRPGSSA | function: protein degradation; molecular association, regulation; ubiquitination; enzymatic activity, inhibited | process: cell growth, induced; apoptosis, inhibited; autophagy, inhibited | protein binding: ATG13 (disrupted); ATG101 (disrupted); RB1CC1 (disrupted) | note: regulates resistance of gliomas to TMZ | PMID 31378785
- S556 phosphorylation: GLGCRLHsAPNLSDL | function: molecular association, regulation; phosphorylation; enzymatic activity, induced | process: cell cycle regulation; carcinogenesis, induced; carcinogenesis, inhibited; cell growth, inhibited; apoptosis, induced; transcription, induced; autophagy, induced; cell growth, induced; apoptosis, inhibited | protein binding: ATG13 (induced); ATG101 (induced); RB1CC1 (induced) | PMID 27864418; 32565538; 33037394; 33531625; 34224814; 34421918; 34654847; 34759263; 35316314; 35368866; 35670018; 35740063; 35977966; 36799863; 36927870; 38354786
- K607 acetylation: RNLRGSPkLPDFLQR | function: enzymatic activity, induced | process: apoptosis, induced | note: serum deprivation induced autophagy | PMID 22539723
- S638 phosphorylation: FDFPKTPsSQNLLAL | function: enzymatic activity, inhibited; enzymatic activity, induced; phosphorylation | process: autophagy, induced; carcinogenesis, inhibited; autophagy, inhibited; autophagy, altered | PMID 21383122; 30093610; 32576582; 35670018
- S758 phosphorylation: PVVFTVGsPPSGSTP | function: molecular association, regulation; enzymatic activity, inhibited; phosphorylation | process: carcinogenesis, induced; carcinogenesis, inhibited; apoptosis, induced; cell growth, inhibited; signaling pathway regulation; transcription, altered; autophagy, induced; cell growth, induced; autophagy, altered; autophagy, inhibited | protein binding: AMPKA1 (induced) | PMID 21383122; 24998849; 26687599; 30021155; 30093610; 32134989; 32878890; 34336098; 34482636; 34546793; 34604061; 34624079; 34673774; 34759263; 34820368; 35017646; 35368866; 35443161; 36008391; 36476874
- S1042 phosphorylation: LCIERRLsALLTGIC | domain DUF3543 | function: protein degradation; molecular association, regulation | process: autophagy, inhibited | protein binding: KLHL20 (induced) | PMID 26687681
- T1046 phosphorylation: RRLSALLtGICA___ | domain DUF3543 | function: protein degradation; molecular association, regulation | process: autophagy, inhibited | protein binding: KLHL20 (induced) | PMID 26687681
